Subunit: TP73
Organism: Homo sapiens

Complexes listed under this subunit:
- TP73, MDM2 [PDB; PDB:2mps]
- TP73, BCL2L1 [PDB; PDB:6ijq]
- TP73 x6, TP53BP2 x6 [PDB; PDB:4a63]
- TP73 x4 [PDB; PDB:5hoc, PDB:7ezj, PDB:4guo, PDB:3vd2, PDB:5hob, PDB:2wqj, PDB:3vd0, PDB:5kbd]